Pathway: glyoxylate cycle
Organism: Nocardia farcinica (strain IFM 10152)

Class: Carbohydrate metabolism

Sub-pathway: (S)-malate from isocitrate
Step 2 of 2: Malate synthase G, gene glcB (NFA_25030), UniProt Q5YWU1, EC 2.3.3.9
  glyoxylate + acetyl-CoA + H2O = (S)-malate + CoA + H(+) [RHEA:18181]
  Cofactors: Mg(2+)
  Location: Cytoplasm
  Function: Involved in the glycolate utilization. Catalyzes the condensation and subsequent hydrolysis of acetyl-coenzyme A (acetyl-CoA) and glyoxylate to form malate and CoA.
  Evidence for the pathway: by sequence model
